Reaction: N(7)-methyl-GMP (MNXM1314) + polynucleotide (MNXM162987) = 7-Methylguanosine 5'-triphospho-5'-polynucleotide (MNXM166685) + H2O (WATER)
Not balanced or not checked.
Compounds:
- N(7)-methyl-GMP (MNXM1314; chebi:58285), C11H15N5O8P, charge -1, SMILES C[N+]1=CN([C@@H]2O[C@H](COP(=O)([O-])[O-])[C@@H](O)[C@H]2O)C2=C1C(=O)NC(N)=N2
- polynucleotide (MNXM162987; chebi:15986), C15H25O16P2*3, charge 0, SMILES [*][C@@H]1O[C@H](COP(=O)(O)O[C@H]2[C@@H](O)[C@H]([*])O[C@@H]2COP(=O)(O)O[C@H]2[C@@H](O)[C@H]([*])O[C@@H]2CO)[C@@H](O)[C@H]1O
- 7-Methylguanosine 5'-triphospho-5'-polynucleotide (MNXM166685; seedM:cpd12593)
- H2O (WATER; mnx:WATER), H2O, charge 0, SMILES [H]O[H]

The same reaction in each source database:
- ModelSEED: H2O + 7-Methylguanosine 5'-triphospho-5'-polynucleotide = 7-Methylguanosine 5'-phosphate + Polynucleotide

Names: m7G5'ppp5'N m7GMP phosphohydrolase; 7-Methylguanosine 5'-triphospho-5'-polynucleotide; R04368; 5'-(N(7)-methyl 5'-triphosphoguanosine)-[mRNA] diphosphatase
EC numbers: 3.6.1.59 (5'-(N(7)-methyl 5'-triphosphoguanosine)-[mRNA] diphosphatase)
Source identifiers: ModelSEED rxn06668
MetaNetX MNXR135320
